TOPORS
Type: protein
Organism: Homo sapiens
Identifier: Q9NS56
Protein name: E3 ubiquitin-protein ligase Topors

Curated causal relations that act on it:
- PLK1 (Serine/threonine-protein kinase PLK1) up-regulates the activity of TOPORS by phosphorylation at Ser718 (KDRDGYEsSYRRRTL).
  Evidence (PMID 19473992; Homo sapiens): Plk1-mediated phosphorylation of topors regulates p53 stabilityherein, we have identified topoisomerase i-binding protein (topors), a p53-binding protein, as a plk1 target. We show that plk1 phosphorylates topors on ser(718) in vivo. Significantly, expression of a plk1-unphosphorylatable topors mutant (s718a) leads to a dramatic accumulation of p53 through inhibition of p53 degradation. Topors is an ubiquitin and small ubiquitin-like modifier ubiquitin-protein isopeptide ligase (sumo e3) ligase. Plk1-mediated phosphorylation of topors inhibits topors-mediated sumoylation of p53, whereas p53 ubiquitination is enhanced, leading to p53 degradation.
- Ub:E2 (complex: E2 conjugating enzyme, Ubiquitin) up-regulates the activity of TOPORS by ubiquitination.
  Evidence (PMID 34199813; Homo sapiens): The ubiquitination process is mediated sequentially by three classes of enzymes consisting of a Ub-activating enzyme E1, a Ub-conjugating enzyme E2, and a Ub ligase E3. Ub is first activated by E1 in an adenosine 5′-triphosphate (ATP)-dependent manner t